EC 2.3.1.305: acyl-[acyl-carrier protein]—UDP-2-acetamido-3-amino-2,3-dideoxy-alpha-D-glucopyranose N-acyltransferase (BRENDA)
Reaction: a (3R)-3-hydroxyacyl-[acyl-carrier protein] + UDP-2-acetamido-3-amino-2,3-dideoxy-alpha-D-glucopyranose = an [acyl-carrier protein] + a UDP-2-acetamido-2,3-dideoxy-3-([(3R)-3-hydroxyacyl]amino)-alpha-D-glucopyranose
Class: Transferases > Acyltransferases > Transferring groups other than aminoacyl groups
Synonyms: LpxA
MetaCyc pathways: lipid IVA biosynthesis (2,3-diamino-2,3-dideoxy-D-glucopyranose-containing)

Protein:
- Mesorhizobium loti, Mesorhizobium loti ATCC 700743 [Sweet 2004]
- lpxA (Q6QHI7); Acidithiobacillus ferrooxidans [Sweet 2004]
- lpxA (Q8EZA6); Leptospira interrogans serogroup Icterohaemorrhagiae serovar Lai IPAV, Leptospira interrogans serogroup Icterohaemorrhagiae serovar Lai IPAV 56601 [Robins 2009, Sweet 2004]

Natural substrates and products:
- enzyme is also able to accept UDP-N-acetyl-alpha-D-glucosamine, cf. EC 2.3.1.129 and displays relaxed acyl donor chain length selectivity; Acidithiobacillus ferrooxidans [Sweet 2004]
- poor substrate: 3-hydroxypalmitoyl-[acyl-carrier protein]; Mesorhizobium loti, Mesorhizobium loti ATCC 700743 [Sweet 2004]
- poor substrates: (3R)-3-hydroxydecanoyl-[acyl-carrier protein], 3-hydroxypalmitoyl-[acyl-carrier protein], (3R)-3-hydroxymyristoyl-[acyl-carrier protein]. Enzyme is highly specific for 2,3-diamino-2,3-dideoxy-D-glucopyranose; Leptospira interrogans serogroup Icterohaemorrhagiae serovar Lai IPAV, Leptospira interrogans serogroup Icterohaemorrhagiae serovar Lai IPAV 56601 [Sweet 2004]
- (3R)-3-hydroxydecanoyl-[acyl-carrier protein] + UDP-2-acetamido-3-amino-2,3-dideoxy-alpha-D-glucopyranose -> acyl-carrier protein + UDP-2-acetamido-2,3-dideoxy-3-[[(3R)-3-hydroxydecanoyl]amino]-alpha-D-glucopyranose; Mesorhizobium loti, Acidithiobacillus ferrooxidans, Mesorhizobium loti ATCC 700743 [Sweet 2004]
- (3R)-3-hydroxylauroyl-[acyl-carrier protein] + UDP-2-acetamido-3-amino-2,3-dideoxy-alpha-D-glucopyranose -> acyl-carrier protein + UDP-2-acetamido-2,3-dideoxy-3-[[(3R)-3-hydroxylauroyl]amino]-alpha-D-glucopyranose; Mesorhizobium loti, Acidithiobacillus ferrooxidans, Leptospira interrogans serogroup Icterohaemorrhagiae serovar Lai IPAV, Mesorhizobium loti ATCC 700743, Leptospira interrogans serogroup Icterohaemorrhagiae serovar Lai IPAV 56601 [Sweet 2004]
- (3R)-3-hydroxymyristoyl-[acyl-carrier protein] + UDP-2-acetamido-3-amino-2,3-dideoxy-alpha-D-glucopyranose -> acyl-carrier protein + UDP-2-acetamido-2,3-dideoxy-3-[[(3R)-3-hydroxymyristoyl]amino]-alpha-D-glucopyranose; Mesorhizobium loti, Acidithiobacillus ferrooxidans, Mesorhizobium loti ATCC 700743 [Sweet 2004]

Substrates and products:
- (3R)-3-hydroxylauroyl-[acyl-carrier protein] + UDP-2-acetamido-3-amino-2,3-dideoxy-alpha-D-glucopyranose -> acyl-carrier protein + UDP-2-acetamido-2,3-dideoxy-3-[[(3R)-3-hydroxylauroyl]amino]-alpha-D-glucopyranose; Leptospira interrogans serogroup Icterohaemorrhagiae serovar Lai IPAV, Leptospira interrogans serogroup Icterohaemorrhagiae serovar Lai IPAV 56601 [Robins 2009]

Specific activity:
- 0.0005 µmol/min/mg (substrate (3R)-3-hydroxypalmitoyl-[acyl-carrier protein], pH 8, 30°C); Acidithiobacillus ferrooxidans [Sweet 2004]
- 0.00052 µmol/min/mg (substrate (3R)-3-hydroxydecanoyl-[acyl-carrier protein], pH 8, 30°C); Mesorhizobium loti [Sweet 2004]
- 0.0006 µmol/min/mg (substrate (3R)-3-hydroxydecanoyl-[acyl-carrier protein], pH 8, 30°C); Acidithiobacillus ferrooxidans [Sweet 2004]
- 0.0008 µmol/min/mg (substrate (3R)-3-hydroxylauroyl-[acyl-carrier protein], pH 8, 30°C); Mesorhizobium loti [Sweet 2004]
- 0.00081 µmol/min/mg (substrate (3R)-3-hydroxylauroyl-[acyl-carrier protein], pH 8, 30°C); Acidithiobacillus ferrooxidans [Sweet 2004]
- 0.0014 µmol/min/mg (substrate (3R)-3-hydroxylauroyl-[acyl-carrier protein], pH 8, 30°C); Leptospira interrogans serogroup Icterohaemorrhagiae serovar Lai IPAV [Sweet 2004]
- 0.002 µmol/min/mg (substrate (3R)-3-hydroxymyristoyl-[acyl-carrier protein], pH 8, 30°C); Mesorhizobium loti [Sweet 2004]
- 0.0034 µmol/min/mg (substrate (3R)-3-hydroxymyristoyl-[acyl-carrier protein], pH 8, 30°C); Acidithiobacillus ferrooxidans [Sweet 2004]

Function:
- metabolism (enzyme is also able to accept UDP-N-acetyl-alpha-D-glucosamine, cf. EC 2.3.1.129 and displays relaxed acyl donor chain length selectivity); Acidithiobacillus ferrooxidans [Sweet 2004]
- physiological function (this LpxA acyltransferase requires an UDP-GlcNAc derivative in which an amine replaces the glucosamine 3-OH group. The enzyme from Mesorhizobium loti functions almost equally well with 10-, 12-, and 14-carbon 3-hydroxyacyl-[ACP]s. Acylation takes place on the nitrogen atom of UDP-GlcNAc3N at the pyranose 3-position); Mesorhizobium loti [Sweet 2004]

Crystal structure:
- structures of free LpxA and its complexes with its product UDP-3-N-(R-3-hydroxylauroyl)-GlcNAc3N and with its substrate R-3-hydroxylauroyl-methylphosphopantetheine. The selectivity of LiLpxA for UDPGlcNAc3N may be explained by the orientation of the backbone carbonyl group of Q68, which differs by about 82° from the corresponding Q73 carbonyl group in Escherichia coli LpxA. The R-3-hydroxylauroyl selectivity of LpxA is explained by the position of the K171 side chain, which limits the length of the acyl-chain-binding groove; Leptospira interrogans serogroup Icterohaemorrhagiae serovar Lai IPAV [Robins 2009]

Names used:
- LpxA; Leptospira interrogans serogroup Icterohaemorrhagiae serovar Lai IPAV, Mesorhizobium loti, Acidithiobacillus ferrooxidans [Robins 2009, Sweet 2004]

References:
[Robins 2009] Robins, L.; Williams, A.; Raetz, C. Structural basis for the sugar nucleotide and acyl-chain selectivity of Leptospira interrogans LpxA (2009), Biochemistry, 48, 6191-6201 .
[Sweet 2004] Sweet, C.; Williams, A.; Karbarz, M.; Werts, C.; Kalb, S.; Cotter, R.; Raetz, C. Enzymatic synthesis of lipid A molecules with four amide-linked acyl chains LpxA acyltransferases selective for an analog of UDP-N-acetylglucosamine in which an amine replaces the 3''-hydroxyl group (2004), J. Biol. Chem., 279, 25411-25419 .